# itaconyl-CoA hydratase / mesaconyl-C4 CoA hydratase
KEGG ortholog K18291
Symbol: ich-P
EC: 4.2.1.56, 4.2.1.-

[Reactions catalysed]
  (3S)-Citramalyl-CoA <=> Itaconyl-CoA + H2O (R02491)

[Pathways]
  C5-Branched dibasic acid metabolism (map00660)
  Metabolic pathways (map01100)

[Functional classification]
  Enzymes > 4. Lyases > 4.2  Carbon-oxygen lyases > 4.2.1  Hydro-lyases > 4.2.1.56  itaconyl-CoA hydratase

[Genes in model organisms]
  Pseudomonas aeruginosa PAO1: PA0878

[Cross-references]
  COG: COG3777
  GO: 0050011

[References]
  Sasikaran J et al. Bacterial itaconate degradation promotes pathogenicity. Nat Chem Biol 10:371-7 (2014) doi:10.1038/nchembio.1482
